EC 1.1.1.396: bacteriochlorophyllide-a dehydrogenase

Reaction catalysed:
- 3-deacetyl-3-(1-hydroxyethyl)bacteriochlorophyllide a + NAD(+) = bacteriochlorophyllide a + NADH + H(+)
- 3-devinyl-3-(1-hydroxyethyl)chlorophyllide a + NAD(+) = 3-acetyl-3-devinylchlorophyllide a + NADH + H(+)
Comments:
- The enzyme, together with EC 1.3.7.15 and EC 4.2.1.165, is involved in the conversion of chlorophyllide a to bacteriochlorophyllide a.
- The enzymes can act in multiple orders, resulting in the formation of different intermediates, but the final product of the cumulative action of the three enzymes is always bacteriochlorophyllide a.
- The enzyme oxidizes a hydroxyl group on ring A, converting it to an oxo group.
Class: Oxidoreductases (EC 1.-.-.-) > Acting on the CH-OH group of donors (EC 1.1.-.-) > With NAD(+) or NADP(+) as acceptor (EC 1.1.1.-)
Rhea reactions: 3-deacetyl-3-(1-hydroxyethyl)bacteriochlorophyllide a + NAD(+) = bacteriochlorophyllide a + NADH + H(+) (RHEA:19733); 3-devinyl-3-(1-hydroxyethyl)chlorophyllide a + NAD(+) = 3-acetyl-3-devinylchlorophyllide a + NADH + H(+) (RHEA:48764)
Pathways recorded on its proteins:
- Porphyrin-containing compound metabolism; bacteriochlorophyll biosynthesis (light-independent) (4)

Swiss-Prot proteins (4 in 4 organisms):
- Cereibacter sphaeroides (strain ATCC 17023 / DSM 158 / JCM 6121 / CCUG 31486 / LMG 2827 / NBRC 12203 / NCIMB 8253 / ATH 2.4.1.) (Rhodobacter sphaeroides): bchC (Q02430)
- Chlorobaculum tepidum (strain ATCC 49652 / DSM 12025 / NBRC 103806 / TLS) (Chlorobium tepidum): bchC (Q8KCJ7)
- Rhodobacter capsulatus (Rhodopseudomonas capsulata): bchC (P0CY54)
- Rhodobacter capsulatus (strain ATCC BAA-309 / NBRC 16581 / SB1003): bchC (D5AP79)
